MNXR205432: reaction in the MetaNetX namespace

Reaction: (S)-carnitine [side 1] + (13Z,16Z,19Z)-Docosa-13,16,19-trienoylcarnitine [side 2] = (S)-carnitine [side 2] + (13Z,16Z,19Z)-Docosa-13,16,19-trienoylcarnitine [side 1]
Mass and charge balanced. Transport between compartments.
Compounds:
- (S)-carnitine (MNXM1105736; chebi:11060), C7H15NO3, charge 0, SMILES C[N+](C)(C)C[C@@H](O)CC(=O)[O-]
- (13Z,16Z,19Z)-Docosa-13,16,19-trienoylcarnitine (MNXM1505082; hmdb:HMDB0241605), C29H51NO4, charge 0, SMILES CCC=CCC=CCC=CCCCCCCCCCCCC(=O)OC(CC(=O)[O-])C[N+](C)(C)C

The same reaction in each source database:
- VMH HMR_2737: L-Carnitine [mitochondrion] + 13Z,16Z,19Z-Docosatrienoylcarnitine [cytosol] => L-Carnitine [cytosol] + 13Z,16Z,19Z-Docosatrienoylcarnitine [mitochondrion]
- VMH HMR_2873: L-Carnitine [endoplasmic reticulum] + 13Z,16Z,19Z-Docosatrienoylcarnitine [cytosol] => L-Carnitine [cytosol] + 13Z,16Z,19Z-Docosatrienoylcarnitine [endoplasmic reticulum]
